MNXR170845: D-apionolactone lactonohydrolase

Reaction: H(+) (MNXM1) + D-apionate (MNXM746408) = D-apionolactone (MNXM746374) + H2O (WATER)
Mass and charge balanced.
Compounds:
- H(+) (MNXM1; mnx:PROTON), H, charge 1, SMILES [H+]
- D-apionate (MNXM746408; chebi:141352), C5H9O6, charge -1, SMILES O=C([O-])[C@H](O)C(O)(CO)CO
- D-apionolactone (MNXM746374; chebi:141216), C5H8O5, charge 0, SMILES O=C1OC[C@](O)(CO)[C@H]1O
- H2O (WATER; mnx:WATER), H2O, charge 0, SMILES [H]O[H]
EC numbers: 3.1.1.115 (D-apionolactonase)

The same reaction in each source database:
- KEGG R12670 (D-apionolactone lactonohydrolase): D-Apionolactone + H2O <=> D-Apionate
- MetaCyc RXN-20932: D-apionolactone + H2O => D-apionate + H+
- Rhea 57064: D-apionolactone + H2O = D-apionate + H(+)
